Organism: Pyrococcus abyssi (strain GE5 / Orsay)

Sub-pathway: L-valine from pyruvate
Step 2 of 4: Ketol-acid reductoisomerase (NADP(+)), gene ilvC (PYRAB13480), UniProt Q9UZ09, EC 1.1.1.86
  (2R)-2,3-dihydroxy-3-methylbutanoate + NADP(+) = (2S)-2-acetolactate + NADPH + H(+) [RHEA:22068]
  (2R,3R)-2,3-dihydroxy-3-methylpentanoate + NADP(+) = (S)-2-ethyl-2-hydroxy-3-oxobutanoate + NADPH + H(+) [RHEA:13493]
  Cofactors: Mg(2+)
  Function: Involved in the biosynthesis of branched-chain amino acids (BCAA). Catalyzes an alkyl-migration followed by a ketol-acid reduction of (S)-2-acetolactate (S2AL) to yield (R)-2,3-dihydroxy-isovalerate. In the isomerase reaction, S2AL is rearranged via a Mg-dependent methyl migration to produce 3-hydroxy-3-methyl-2-ketobutyrate (HMKB). In the reductase reaction, this 2-ketoacid undergoes a metal-dependent reduction by NADPH to yield (R)-2,3-dihydroxy-isovalerate.
  Evidence for the pathway: by sequence model
Step 3 of 4: Dihydroxy-acid dehydratase, gene ilvD (PYRAB13540), UniProt Q9UZ03, EC 4.2.1.9
  (2R)-2,3-dihydroxy-3-methylbutanoate => 3-methyl-2-oxobutanoate + H2O [RHEA:24809]
  (2R,3R)-2,3-dihydroxy-3-methylpentanoate => (S)-3-methyl-2-oxopentanoate + H2O [RHEA:27694]
  Cofactors: [2Fe-2S] cluster, Mg(2+)
  Evidence for the pathway: by sequence model

Pathway: L-valine biosynthesis (amino-acid biosynthesis) in Pyrococcus abyssi (strain GE5 / Orsay).
